Pyridoxal 5'-phosphate salvage in Salinibacter ruber (strain DSM 13855 / M31)

Class: Cofactor metabolism

Sub-pathway: pyridoxal 5'-phosphate from pyridoxamine 5'-phosphate
Step 1 of 1: Pyridoxine/pyridoxamine 5'-phosphate oxidase, gene pdxH (SRU_0544), UniProt Q2S544, EC 1.4.3.5
  pyridoxamine 5'-phosphate + O2 + H2O = pyridoxal 5'-phosphate + H2O2 + NH4(+) [RHEA:15817]
  pyridoxine 5'-phosphate + O2 = pyridoxal 5'-phosphate + H2O2 [RHEA:15149]
  Cofactors: FMN
  Evidence for the pathway: by sequence model

Sub-pathway: pyridoxal 5'-phosphate from pyridoxine 5'-phosphate
Step 1 of 1: Pyridoxine/pyridoxamine 5'-phosphate oxidase, gene pdxH (SRU_0544), UniProt Q2S544, EC 1.4.3.5
  pyridoxamine 5'-phosphate + O2 + H2O = pyridoxal 5'-phosphate + H2O2 + NH4(+) [RHEA:15817]
  pyridoxine 5'-phosphate + O2 = pyridoxal 5'-phosphate + H2O2 [RHEA:15149]
  Cofactors: FMN
  Function: Catalyzes the oxidation of either pyridoxine 5'-phosphate (PNP) or pyridoxamine 5'-phosphate (PMP) into pyridoxal 5'-phosphate (PLP).
  Evidence for the pathway: by sequence model
